# Migalastat Drug Metabolism (SMP0130738)

Organism: Homo sapiens
Category: Metabolite Pathway / Metabolic

## Description
Migalastat is a drug that is not metabolized by the human body as determined by current research and biotransformer analysis. Migalastat passes through the liver and is then excreted from the body mainly through the kidney.

## Proteins
Solute carrier organic anion transporter family member 1B1 (SLCO1B1, Q9Y6L6)

## Compounds and other labels in the diagram
Liver

## References
PMID 29126136, PMID 10358072, PMID 10601278, PMID 10644574